Ferroptosis as a vulnerability in cancer
Targeting ferroptosis as a vulnerability in cancer. Guang Lei, et al. Nat Rev Cancer. ;22(7):381-396. PMC10243716, F2

a. Therapy-resistant cancer cells with specific cellular states are vulnerable to ferroptosis, for example cancer cells with a mesenchymal phenotype that are enriched in polyunsaturated fatty acids (PUFAs) owing to high expression of zinc finger E-box binding homeobox 1 (ZEB1), elongation of very long-chain fatty acid protein 5 (ELOVL5) or fatty acid desaturase 1 (FADS1). Similarly, dedifferentiated subtypes of melanoma cells are characterized by PUFA accumulation and a deficiency of reduced glutathione (GSH), which render these cells vulnerable to ferroptosis. In addition, certain cancer cells, such as clear-cell renal cell carcinoma (ccRCC), non-neuroendocrine (NE) small-cell lung cancer (SCLC), and triple-negative breast cancer (TNBC) cells are inherently susceptible to ferroptosis owing to their unique metabolic features, such as high levels of PUFA-containing ether phospholipids (ePLs).b. Mutations in certain tumour suppressors or oncogenes render cancers vulnerable to ferroptosis. Inactivating mutations in any constituent of the tumour-suppressive E-cadherin– neurofibromin 2 (NF2)–Hippo pathway confers a vulnerability to ferroptosis by upregulating Yes-associated protein (YAP)- or transcriptional coactivator with PDZ-binding motif (TAZ)-mediated transcription of ferroptosis-promoting factors, such as acyl-coenzyme A synthetase long chain family member 4 (ACSL4), transferrin receptor 1 (TfR1) and NADPH oxidase 4 (NOX4). In ccRCC, mutation or loss of Von Hippel-Lindau (VHL) promotes hypoxia inducible factor (HIF)-dependent expression of hypoxia-inducible, lipid droplet-associated protein (HILPDA), rendering ccRCCs vulnerable to ferroptosis. Non-small-cell lung cancers (NSCLCs) with epidermal growth factor receptor (EGFR) mutations are vulnerable to ferroptosis because of their high dependence on cystine. In another example, isocitrate dehydrogenase 1 (IDH1)-mutated cancer cells with increased levels of the oncometabolite 2-hydroxyglutarate (2-HG) are sensitive to ferroptosis owing to their decreased glutathione peroxidase 4 (GPX4) levels. * indicates either a mutation or loss of the gene, dependent on the gene.c. Vulnerability to ferroptosis is triggered by an imbalance between GPX4-dependent and GPX4-independent ferroptosis defence systems. Cancer cells with low expression of components of GPX4-independent systems (such as ferroptosis suppressor protein-1 (FSP1), dihydroorotate dehydrogenase (DHODH) or GTP cyclohydroxylase-1 (GCH1)) depend on GPX4 for survival and therefore are vulnerable to GPX4 inhibition. Conversely, cancer cells with low expression of GPX4 are sensitive to inactivation of components of GPX4-independent systems. The dashed lines indicate that the function of the indicated protein is diminished or blocked in the corresponding context. PLs, phospholipids.

Candidate Homo sapiens genes, from OCR of the figure and alias matching: GPX4, ELOVL5, DHODH, GCH1, CDH1, EGFR, NF2, VHL, IDH1, TFRC, ACSL4, NOX4, HILPDA
